ICE2 (SGD:S000001352)
Organism: Saccharomyces cerevisiae S288C
Type: Gene Ontology causal activity model

Annotated activities:
- ICE2 acts in intracellular zinc ion homeostasis [mutant phenotype: PMID 22685415]
- ICE2 acts in endoplasmic reticulum inheritance [mutant phenotype: PMID 15585575]
- ICE2 acts in septin ring assembly [genetic interaction: PMID 17984322]
- ICE2 acts in post-translational protein targeting to membrane, translocation [mutant phenotype: PMID 32513868]
- ICE2 acts in protein localization to nuclear inner membrane [mutant phenotype: PMID 15911569]
Other statements:
- ICE2 (located in endoplasmic reticulum membrane) [direct assay: PMID 15585575]
- ICE2 (located in endoplasmic reticulum) [high throughput direct assay: PMID 26928762]
- ICE2 (located in perinuclear endoplasmic reticulum) [direct assay: PMID 15585575]